1,3,7,8-tetrachlorodibenzo-4-dioxin
Mus musculus, Comparative Toxicogenomics Database, MeSH C078329

1,3,7,8-tetrachlorodibenzo-4-dioxin analog results in increased activity of protein:
- Ahr (PMID 28669845)
